RHEA:16749: phosphonoacetate hydrolase

Enzyme classification: EC 3.11.1.2, phosphonoacetate hydrolase
Equation: phosphonoacetate + H2O = acetate + phosphate + H(+)
Participants:
- phosphonoacetate [hydrogen phosphonatoacetate(2−)]: CHEBI:57488; formula C2H3O5P, charge -2; SMILES O=C([O-])CP(=O)([O-])O
- H2O [water]: CHEBI:15377; formula H2O, charge 0; SMILES O
- acetate: CHEBI:30089; formula C2H3O2, charge -1; SMILES CC(=O)[O-]
- phosphate [hydrogenphosphate]: CHEBI:43474; formula HO4P, charge -2; SMILES O=P([O-])([O-])O
- H(+) [hydron]: CHEBI:15378; formula H, charge 1; SMILES [H+]
Reaction SMILES (left to right): O=C([O-])CP(=O)([O-])O.[H]O[H]>>CC(=O)[O-].O=P([O-])([O-])O.[H+]
Status: approved, chemically balanced.
Gene Ontology function: GO:0047400 phosphonoacetate hydrolase activity
Cross-references: MetaCyc 3.11.1.2-RXN; KEGG R00318

Enzymes curated in Swiss-Prot (10 proteins, 10 organisms):
- Escherichia coli (strain K12): yjdM, Phosphonoacetate hydrolase YjdM (P0AFJ1; experimental; PMID:37963869)
- Penicillium oxalicum: Phosphonoacetate hydrolase (P86807; experimental; PMID:12770709, PMID:16129582)
- Pseudomonas fluorescens: phnA, Phosphonoacetate hydrolase (Q51782; experimental; PMID:8288524, PMID:8529644, PMID:9300819)
- Escherichia coli O157:H7: yjdM, Phosphonoacetate hydrolase YjdM (P0AFJ3; by similarity)
- Escherichia coli O6:H1 (strain CFT073 / ATCC 700928 / UPEC): yjdM, Phosphonoacetate hydrolase YjdM (P0AFJ2; by similarity)
- Haemophilus influenzae (strain ATCC 51907 / DSM 11121 / KW20 / Rd): yjdM, Phosphonoacetate hydrolase YjdM (P44479; by similarity)
- Pseudomonas cedrina: phnA, Phosphonoacetate hydrolase (Q50HR5; by similarity)
- Pseudomonas putida (Arthrobacter siderocapsulatus): phnA, Phosphonoacetate hydrolase (Q50HR6; by similarity)
- Shigella flexneri: yjdM, Phosphonoacetate hydrolase YjdM (P0AFJ4; by similarity)
- Streptococcus mutans serotype c (strain ATCC 700610 / UA159): yjdM, Phosphonoacetate hydrolase YjdM (Q02419; by similarity)

Literature: PMID:8288524, PMID:9300819, PMID:12770709, PMID:8529644, PMID:16129582
